Protein: MSX1 (msh homeobox 1)
Organism: Homo sapiens
Source: PhosphoSitePlus regulatory sites
Protein type: DNA-binding; Motility/polarity/chemotaxis
UniProt: P28360

Modified sites with a known effect (2):
- K15 sumoylation: TSLPLGVkVEDSAFG | process: cell differentiation, inhibited; transcription, inhibited | note: PIAS1 binding to MSX1 is required for inhibiting cell differentiation and transcriptional repression, but sumoylation is not required | PMID 16600910
- K133 sumoylation: LPEDALVkAESPEKP | process: cell differentiation, inhibited; transcription, inhibited | note: PIAS1 binding to MSX1 is required for inhibiting cell differentiation and transcriptional repression, but sumoylation is not required | PMID 16600910
